Uranium
Rattus norvegicus, Comparative Toxicogenomics Database, MeSH D014501

Uranium results in increased expression of mRNA:
- Cyp2b1, Cyp3a2, Cyp3a23-3a1, Nr1i2, Nr1i3 (PMID 16039771)
- Eif2ak3, Fmo3, Gstp1, Nqo1, Zbtb16 (PMID 37270086)
- Cyp27b1, Cyp2r1, S100g, Trpv5 (PMID 16502312)
- Cp, Hmox2, Slc11a2 (PMID 18375546)
- Dnmt1, Dnmt3a, Dnmt3b (PMID 29024790)
- Faslg, Ifng (PMID 16854789)
- Il10, Il1b (PMID 17566059)
- Nr1h3, Nr1h4 (PMID 16231126)
- Ascl1 (PMID 27639536)
- Hnf4a (PMID 17118558)

Uranium results in decreased expression of mRNA:
- Calb1, Cyp24a1, Cyp27a1, Nr1h2, Rxra, Slc8a1, Vdr (PMID 17118558)
- Aplnr, Gfra1, Gsta3l1, Thbs1, Them5 (PMID 37270086)
- Ccl2, Nos3, Tnf (PMID 17566059)
- Tdg, Tet2, Tet3 (PMID 29024790)
- Notch1, Wnt3a (PMID 27639536)
- S100g, Trpv5 (PMID 16502312)
- Epor (PMID 18375546)

Uranium analog results in decreased expression of mRNA:
- Ar, Ctnnb1, Cyp11a1, Cyp17a1, Gata6, Gpx1, Gstp1, H2bc1, Hsd3b1, Kit, Lhcgr, Star, Tgfb1, Tnp2 (PMID 27544493)

Uranium results in increased expression of protein:
- Acp5, Bglap, Pth (PMID 16436523)
- Casp3, Ddit3, Eif2ak3 (PMID 37270086)

Uranium results in decreased expression of protein:
- Ghrl, Ghsr (PMID 29477364)
- Ccl2 (PMID 16854789)
- Pth (PMID 16502312)
- Slc11a2 (PMID 18375546)

Uranium results in increased activity of protein:
- Casp3 (PMID 29477364)
- Cyp27a1 (PMID 16231126)
- Nos3 (PMID 17566059)

Uranium results in decreased secretion of protein:
- Alpl, Bglap (PMID 29477364)

Uranium results in decreased activity of protein:
- Cyp27a1 (PMID 16502312)
- Nos2 (PMID 17566059)

Uranium analog results in increased expression of protein:
- Fshb, Lhb (PMID 27544493)

Uranium results in increased secretion of protein:
- Acp5 (PMID 29477364)

Uranium affects the expression of mRNA:
- Dnmt3l (PMID 29024790)

Uranium analog results in increased expression of mRNA:
- Ocln (PMID 27544493)

Uranium results in increased expression of:
- Ptgs2 (PMID 17566059)

Interactions in context:
- [Acetaminophen co-treated with Uranium analog] results in increased expression of ABCC2 mRNA (PMID 17126469)
- Uranium analog promotes the reaction [Acetaminophen results in increased expression of ABCC2 mRNA] (PMID 17126469)
- GHRL protein inhibits the reaction [Uranium results in increased secretion of ACP5 protein] (PMID 29477364)
- GHRL protein inhibits the reaction [Uranium results in decreased secretion of ALPL protein] (PMID 29477364)
- GHRL protein inhibits the reaction [Uranium results in decreased secretion of BGLAP protein] (PMID 29477364)
- EIF2AK3 protein promotes the reaction [Uranium results in increased expression of CASP3 protein] (PMID 37270086)
- GHRL protein inhibits the reaction [Uranium results in increased activity of CASP3 protein] (PMID 29477364)
- THBS1 protein inhibits the reaction [Uranium results in increased expression of CASP3 protein] (PMID 37270086)
- [Acetaminophen co-treated with Uranium analog] results in decreased expression of CYP2C11 mRNA (PMID 17126469)
- [Acetaminophen co-treated with Uranium analog] results in decreased expression of CYP2E1 mRNA (PMID 17126469)
- Uranium analog promotes the reaction [Acetaminophen results in increased expression of CYP2E1 mRNA] (PMID 17126469)
- [Acetaminophen co-treated with Uranium analog] results in decreased expression of CYP3A2 mRNA (PMID 17126469)
- EIF2AK3 protein promotes the reaction [Uranium results in increased expression of DDIT3 protein] (PMID 37270086)
- THBS1 protein inhibits the reaction [Uranium results in increased expression of DDIT3 protein] (PMID 37270086)
- THBS1 protein inhibits the reaction [Uranium results in increased expression of EIF2AK3 mRNA] (PMID 37270086)
- THBS1 protein inhibits the reaction [Uranium results in increased expression of EIF2AK3 protein] (PMID 37270086)
- GHRL protein inhibits the reaction [Uranium results in decreased expression of and results in decreased secretion of TNFRSF11B protein] (PMID 29477364)
- GHRL protein inhibits the reaction [Uranium results in decreased expression of GHSR protein] (PMID 29477364)
- GHRL protein inhibits the reaction [Uranium results in increased expression of and results in increased secretion of TNFSF11 protein] (PMID 29477364)
- GHRL protein results in decreased susceptibility to Uranium (PMID 29477364)
- [Acetaminophen co-treated with Uranium analog] results in decreased expression of GSTA2 mRNA (PMID 17126469)
- Uranium analog promotes the reaction [Acetaminophen results in increased expression of GSTA2 mRNA] (PMID 17126469)
- [[Uranium results in decreased activity of NOS2 protein] co-treated with [Uranium results in increased activity of NOS3 protein]] results in decreased abundance of Nitrates (PMID 17566059)
- [[Uranium results in decreased activity of NOS2 protein] co-treated with [Uranium results in increased activity of NOS3 protein]] results in decreased abundance of Nitrites (PMID 17566059)
- SLC34A1 protein results in increased uptake of [Uranium binds to Phosphates] (PMID 16476458)
- [Acetaminophen co-treated with Uranium analog] results in decreased expression of SULT1B1 mRNA (PMID 17126469)
- Uranium results in decreased expression of and results in decreased secretion of THBS1 protein (PMID 37270086)
- Uranium results in decreased expression of and results in decreased secretion of TNFRSF11B protein (PMID 29477364)
- Uranium results in increased expression of and results in increased secretion of TNFSF11 protein (PMID 29477364)
- [Acetaminophen co-treated with Uranium analog] results in decreased expression of UGT2B1 mRNA (PMID 17126469)

Effects on cell and tissue processes:
- Uranium results in decreased DNA methylation, in Ovary (PMID 29024790)
- Uranium results in increased DNA methylation, in Testis (PMID 29024790)
- Uranium analog results in decreased estrogen biosynthetic process, in Testis (PMID 27544493)
- Uranium analog results in increased L-aspartate:2-oxoglutarate aminotransferase activity, in Plasma (PMID 27544493)
- Uranium results in increased neural precursor cell proliferation, in Hippocampus, Neurons (PMID 27639536)
- GHRL protein inhibits the reaction [Uranium results in increased positive regulation of apoptotic process], in Tibia (PMID 29477364)
- THBS1 inhibits the reaction [Uranium results in increased positive regulation of apoptotic process], in Thyroid Gland, Cell Line (PMID 37270086)
- Uranium results in increased positive regulation of apoptotic process, in Tibia (PMID 29477364)
- Uranium results in increased positive regulation of apoptotic process, in Thyroid Gland, Cell Line (PMID 37270086)
- GHRL protein inhibits the reaction [Uranium results in increased positive regulation of bone resorption], in Tibia, Cancellous Bone (PMID 29477364)
- Uranium results in increased positive regulation of bone resorption, in Tibia, Cancellous Bone (PMID 29477364)
- Uranium results in decreased positive regulation of neuron differentiation, in Hippocampus (PMID 27639536)
- GHRL protein inhibits the reaction [Uranium results in increased positive regulation of p38MAPK cascade], in Tibia (PMID 29477364)
- Uranium results in increased positive regulation of p38MAPK cascade, in Tibia, Cancellous Bone (PMID 29477364)
- Uranium results in decreased psychomotor behavior (PMID 27639536)
- Uranium results in decreased swimming behavior (PMID 27639536)
- Uranium analog results in decreased testosterone biosynthetic process, in Plasma (PMID 27544493)
- Uranium analog results in decreased testosterone biosynthetic process, in Testis (PMID 27544493)
